Fatty acid export (FAX) proteins contribute to oil production in the green microalga Chlamydomonas reinhardtii
Fatty acid export (FAX) proteins contribute to oil production in the green microalga Chlamydomonas reinhardtii . Janick Peter, et al. Front Mol Biosci. 2022;9:939834. PMC9470853, F7

Contribution of Cr-FAX1 and Cr-FAX5 for oil synthesis in Chlamydomonas. According to our working hypothesis, Cr-FAX1 with its 4 α-helical domains (green) integrates in an asymmetric fashion into the inner envelope (IE) membrane of chloroplasts. Most likely the N-terminus is in the stroma (str) and the C-terminus in the intermembrane space (ims). In comparison to proteolytic pattern of Ps-FAX1 in purified IE membrane vesicles from pea chloroplasts (JP and KP, unpublished results), Cr-FAX1 presumably orients with the N-terminus to the stroma and the C-terminus exposed to the ims. Upon proteolysis of this C-terminus of Ps-FAX1, intermediate bands can be detected by an antiserum directed against an N-terminal peptide stretch (JP and KP, unpublished results). Since the C-terminus of the structural model shown in is almost completely protected by the lipid bilayer, the model of , which is adapted here, is more likely to lead to these intermediate band pattern. Cr-FAX5 (turquoise) in a similar fashion sits in the membrane of the endoplasmic reticulum (ER). De novo fatty acid synthesis (FAS) occurs in the chloroplast stroma and the acyl-ACP thioesterase 1 (FAT1) generates free fatty acids (FFA) for export mediated by FAX1. The transport mode for FAs across the outer envelope (OE) membrane still is unclear. Import of FFAs and/or acyl-CoA into the ER occurs via the ABC transporter ABCA2 and with the help of FAX5. If both proteins act together or represent different FA import routes remains to be elucidated. However, function of ABCA2 and FAX5, most likely contributes acyl chains for triacylglycerol (TAG) synthesis and assembly in the ER. As described in the text, we assume that FAT1, FAX1, FAX5 and LACS1 (long chain acyl CoA synthetase 1) function in the same transport pathway from chloroplast to the ER for fueling FAs into TAG oil synthesis.

Possible Homo sapiens genes, matched automatically to the figure's text: ABCA2, FAS, FAT1
